One subsystem of Fuentealb2016 - Genome-scale metabolic reconstruction (iPF215) of Piscirickettsia salmonis LF-89 (BioModels MODEL1610250000), a genome-scale metabolic model of Piscirickettsia salmonis: 2 reactions and 2 genes.

- Acetyl-CoA + D-Glucosamine1-phosphate => H+ (cpd00067_c0_c) + N-Acetyl-D-glucosamine1-phosphate + CoA in the cytoplasm. Acetyl-CoA:D-glucosamine-1-phosphate N-acetyltransferase (EC 2.3.1.157), encoded by 0000000.0.peg.1337.
- D-Glucosamine phosphate + H2O (cpd00001_c0_c) => NH3 (cpd00013_c0_c) + D-fructose-6-phosphate in the cytoplasm. D-Glucosamine-6-phosphate ketol-isomerase(deaminating) (EC 3.5.99.6), encoded by 0000000.0.peg.829.

Genes: 0000000.0.peg.1337, 0000000.0.peg.829

Subsystem: aminoasucar metabolismo